Putative pathway of carbon metabolism in H
The Genome of Heliobacterium modesticaldum, a Phototrophic Representative of the Firmicutes Containing the Simplest Photosynthetic Apparatus  . W. Matthew Sattley, et al. J Bacteriol. 2008 Jul;190(13):4687-4696. PMC2446807, F2

Putative pathway of carbon metabolism in H. modesticaldum (adapted from reference ). A partial reverse citric acid cycle with CO2 incorporation via PEP carboxykinase is shown. The enzymes involved in the reduction of acetate to pyruvate putatively function in an oxidative direction during chemotrophic (dark) growth on pyruvate. The oxidation of pyruvate to acetyl-CoA is likely accompanied by hydrogen evolution via an [FeFe] hydrogenase. The numbers indicate the following enzymes: 1, pyruvate:ferredoxin oxidoreductase; 2, pyruvate-phosphate dikinase; 3, PEP carboxykinase; 4, oxaloacetate decarboxylase; 5, malate dehydrogenase; 6, fumarase; 7, fumarate reductase; 8, succinyl-CoA synthetase; 9, 2-oxoglutarate:ferredoxin oxidoreductase; 10, NADP-dependent isocitrate dehydrogenase; 11, aconitate hydratase; 12, AMP-forming acetyl-CoA synthetase; 13, lactate dehydrogenase.
